1-(3',5'-dihydroxyphenoxy)-7-(2'',4'',6''-trihydroxyphenoxy)-2,4,9-trihydroxydibenzo-1,4,-dioxin
Homo sapiens, Comparative Toxicogenomics Database, MeSH C540360

1-(3',5'-dihydroxyphenoxy)-7-(2'',4'',6''-trihydroxyphenoxy)-2,4,9-trihydroxydibenzo-1,4,-dioxin results in decreased expression of mRNA:
- MMP1, MMP13, MMP3, NOS2, PTGS2 (PMID 19330880)

1-(3',5'-dihydroxyphenoxy)-7-(2'',4'',6''-trihydroxyphenoxy)-2,4,9-trihydroxydibenzo-1,4,-dioxin results in decreased expression of protein:
- MMP1, MMP13, MMP3, NOS2, PTGS2 (PMID 19330880)
